Complex: NR3C1-RBAK complex
Species: Homo sapiens
Database: CORUM
Synonyms: GR-RBAK complex
Functions: nucleus; cellular response to hormone stimulus; cellular response to glucocorticoid stimulus
Drugs: Using TALON matrix affinity experiments, it was shown that dexamethasone increases the formation of the NR3C1-RBAK complex (PMID: 14664718).
Cell line: in vitro
Purification: affinity chromatography technology; two hybrid
Reference: PMID 14664718

Subunits (2):
- NR3C1 (nuclear receptor subfamily 3 group C member 1): Glucocorticoid receptor
- RBAK (RB associated KRAB zinc finger): RB-associated KRAB zinc finger protein
